# L-idonate:NADP+ 2-oxidoreductase
KEGG reaction R08880

## Equation
L-Idonate + NADP+ <=> 2-Dehydro-L-idonate + NADPH + H+

## Compounds
- NADPH (C00005, C21H30N7O17P3)
- NADP+ (C00006, C21H29N7O17P3)
- H+ (C00080, H)
- L-Idonate (C00770, C6H12O7)
- 2-Dehydro-L-idonate (C15673, C6H10O7)

## Substrate-product pairs
- NADPH / NADP+ (RC00001)
- L-Idonate / 2-Dehydro-L-idonate (RC00084)

## Enzymes
- gluconate 2-dehydrogenase (EC 1.1.1.215)

## Cross-references
- RHEA: 29842
